Regulated operon: rapH-phrH
Species: Bacillus subtilis 168
Database: DBTBS 4.1

Genes
Genes Synonyms Direction Genome position Function COG ID
rapH yzqA + 750959..752089

 

Operon evidence: Northern blotting; genome analysis
Reference: Hayashi K, et al. (2006)
Comments: Sequencing errors resulted in an apparent monocistronic rapH gene, without the associated phrH (Hayashi et al., 2006).

Promoters

Binding factor Regulation Location Absolute position Binding seq.(cis-element) Experimental evidence
ComK Positive -75:-42 750853..750886 AAAAAACAAATTGACAGGATGAAAAAACAATTTC Ogura M, et al. (2002): AR RG HM DB
Hayashi K, et al. (2006): RG DB
YvaN Negative -149:-120 750779..750808 TGTGGTTGACAATAAGTGAATACTATATGA Hayashi K, et al. (2006): RG DB AR PE GS FT SDM
YvaN Negative -76:-46 750852..750882 AAAAAAACAAATTGACAGGATGAAAAAACAA Hayashi K, et al. (2006): RG DB AR PE GS FT SDM
SigA Promoter -42:+4 750886..750931 CTTCCTTCTATATTGTTTTCAAAATTTGGGATTGATAGAATATGAC Hayashi K, et al. (2006): PE

Terminator

Terminator sequence Absolute position Position from stop codon Free energy [kcal/mol] Downstream of
AGAAAGCCCTTAGCTAGGGCTTTTTCTTGCTTTAC
     >>>>>     <<<<<
752241..752255
152..166
-8.8
rapH
